Regulon: PsrA regulon
Organism: Colwellia psychrerythraea 34H
Source: RegPrecise 3
Regulator type: Transcription factor
Regulation mode: repressor
Size: 10 genes in 8 operons
Method: comparative genomics reconstruction; positions are relative to the first gene's start codon
Biological process: Fatty acid degradation
Effector: Oleate
Regulator family: TetR
Regulator locus tag: CPS_1586
Regulog: PsrA - Alteromonadales

Regulated operons:
Operon fadB-fadA
  Site: TTTAAAACACTTGTTTTAAA at -163 (score 5.6)
  fadB (CPS_0393): Enoyl-CoA hydratase (EC 4.2.1.17) / Delta(3)-cis-delta(2)-trans-enoyl-CoA isomerase (EC 5.3.3.8) / 3-hydroxyacyl-CoA dehydrogenase (EC 1.1.1.35) / 3-hydroxybutyryl-CoA epimerase (EC 5.1.2.3)
  fadA (CPS_0392): 3-ketoacyl-CoA thiolase (EC 2.3.1.16) @ Acetyl-CoA acetyltransferase (EC 2.3.1.9)
Operon CPS_4476
  Site: ATTCAAACAAGTGTTTTAAT at -66 (score 5.7)
  CPS_4476: Acyl-CoA dehydrogenase (EC 1.3.99.3)
Operon fadD1
  Site: ATTAAAACAAGCGTTTAAAT at -133 (score 5.9)
  fadD1 (CPS_1189): Long-chain-fatty-acid--CoA ligase (EC 6.2.1.3)
Operon CPS_1191
  Site: ATTCAAACTAATGTTTTAAT at -186 (score 5.1)
  CPS_1191: oxidoreductase, short-chain dehydrogenase/reductase family
Operon etfB-etfA
  Sites: TTTCAAACGTGCGTTTGATA at -202 (score 5.3); ATTCAAACAAGTGTTTGATA at -183 (score 5.7)
  etfB (CPS_3687): Electron transfer flavoprotein, beta subunit
  etfA (CPS_3688): Electron transfer flavoprotein, alpha subunit
Operon etfD
  Sites: TATCAAACACTTGTTTGAAT at -99 (score 5.7); TATCAAACGCACGTTTGAAA at -80 (score 5.3)
  etfD (CPS_3686): Electron transfer flavoprotein-ubiquinone oxidoreductase (EC 1.5.5.1)
Operon psrA
  Site: TTTTAAACAGGTGTTTAAAC at -149 (score 5.4)
  psrA (CPS_1586): Predicted transcriptional regulator for fatty acid degradation PsrA, TetR family
Operon acdH2
  Site: AATCAAACACCTGTTTGAAA at -80 (score 5.7)
  acdH2 (CPS_1177): Acyl-CoA dehydrogenase (EC 1.3.99.3)
